# Didecyldimethylammonium chloride
KEGG drug D07822
Also called: Alfa Bergamon (TN)

## Properties
  Formula: C22H48N. Cl
  Exact mass: 361.3475
  Mol weight: 362.07

## Efficacy
  Antiseptic

## Classification
  Anatomical Therapeutic Chemical (ATC) classification > D DERMATOLOGICALS > D08 ANTISEPTICS AND DISINFECTANTS > D08A ANTISEPTICS AND DISINFECTANTS > D08AJ Quaternary ammonium compounds > D08AJ06 Didecyldimethylammonium chloride

## Comment
  Quaternary ammonium compound
  Same as: C15436
  ATC code: D08AJ06

## Cross-references
  CAS: 7173-51-5
  PubChem: 96024519
  ChEBI: 79935
  LigandBox: D07822
  J-GLOBAL: J231.523H
